Enzyme: picornain 2A
EC 3.4.22.29
Class: Hydrolases > Acting on peptide bonds (peptidases) > Cysteine endopeptidases
Also called: picornavirus endopeptidase 2A; poliovirus protease 2A; rhinovirus protease 2A; 2A protease; 2A proteinase; protease 2A; proteinase 2Apro; picornaviral 2A proteinase; Y-G proteinase 2A; poliovirus proteinase 2A; poliovirus protease 2Apro

[Reaction]
* Selective cleavage of Tyr!Gly bond in picornavirus polyprotein

[Comment]
* From entero-, rhino-, aphto- and cardioviruses. Smaller than the homologous picornain 3C, which is also in peptidase family C3 (picornain 3C family)

[Orthologs]
* Enterovirus protease 2A (K25293)

[History]
* EC 3.4.22.29 created 1992

[References]
* Bazan JF and Fletterick RJ. Viral cysteine proteases are homologous to the trypsin-like family of serine proteases: structural and functional implications. Proc Natl Acad Sci U S A 85:7872-6 (1988) PMID:3186696
* Konig H and Rosenwirth B. Purification and partial characterization of poliovirus protease 2A by means of a functional assay. J Virol 62:1243-50 (1988) PMID:2831385
* Krausslich HG and Wimmer E. Viral proteinases. Annu Rev Biochem 57:701-54 (1988) PMID:3052288
